Pathway: LPS O-antigen biosynthesis
Organism: Xanthomonas campestris pv. campestris (strain ATCC 33913 / DSM 3586 / NCPPB 528 / LMG 568 / P 25)

Class: Bacterial outer membrane biogenesis

Member: dTDP-glucose 4,6-dehydratase, gene rfbB (XCC0621), UniProt P0C7J0, EC 4.2.1.46
  dTDP-alpha-D-glucose = dTDP-4-dehydro-6-deoxy-alpha-D-glucose + H2O [RHEA:17221]
  Cofactors: NAD(+)
  Function: Catalyzes the dehydration of dTDP-D-glucose to form dTDP-6-deoxy-D-xylo-4-hexulose via a three-step process involving oxidation, dehydration and reduction.
  Evidence for the pathway: by similarity
Member: Glucose-1-phosphate thymidylyltransferase, gene rmlA (XCC0622), UniProt P0C7J4, EC 2.7.7.24
  dTTP + alpha-D-glucose 1-phosphate + H(+) = dTDP-alpha-D-glucose + diphosphate [RHEA:15225]
  Cofactors: Mg(2+)
